Text mining of the figure suggests these Homo sapiens genes: ADCY8, PDE4C, ADCY4, PDE6A, PDE4B, ADCY9, PDE8B, PDE1A, PDE3B, PDE4A, PDE6B, ADCY7, ADCY10, PDE4D, PDE2A, PDE11A, PDE7A, PDE3A, PDE7B, PDE1B, ADCY6, PDE8A, PDE1C, PDE10A, PDE6C, ADCY1, ADCY2, PDE9A, ADCY5, ADO, MFAP1, ADCY3

Caption: Schematic model of the extracellular arm of cAMP signalling pathway in skeletal muscle. cAMP generated after adenylyl cyclase (AC) stimulation may be degraded by intracellular phosphodiesterases (PDEs) or transported from skeletal muscle fibres. Outside the cell, cAMP is degraded to 5′-AMP and adenosine by ecto-PDE and ecto-NT, respectively. The effector molecule adenosine can then activate specific receptors at the muscle fibre itself or at other cells to modulate skeletal muscle and/or neuromuscular physiology.
Paper: Skeletal muscle expresses the extracellular cyclic AMP–adenosine pathway. T Chiavegatti, et al. Br J Pharmacol. 2008 Mar;153(6):1331-1340. PMC2275449, Figure 10
Pathway figure: Extracellular arm of cAMP signalling pathway in skeletal muscle
